MNXR204658: reaction in the MetaNetX namespace

Reaction: (R)-lactate (MNXM1371362) + 2 Ferricytochrome c (MNXM1582433) = 2 Ferrocytochrome C (MNXM1582439) + 2 H(+) (MNXM1) + pyruvate (MNXM23)
Mass and charge balanced.

The same reaction in each source database:
- VMH D_LACD: 2 Ferricytochrome c + D-lactate => 2 h + Pyruvate + 2 Ferrocytochrome C
